Luteolin 7-O-beta-D-diglucuronide (cpd09263) in ModelSEED biochemistry

formula C27H24O18, charge -2, mass 636.0; SMILES O=C(O)[C@H]1O[C@@H](O[C@H]2[C@H](Oc3cc(O)c4c(=O)cc(-c5ccc([O-])c([O-])c5)oc4c3)O[C@H](C(=O)O)[C@@H](O)[C@@H]2O)[C@H](O)[C@@H](O)[C@@H]1O; InChIKey PBBVWJQPAZYQDB-DBFWEQBMSA-L

Synonyms: 2-(3,4-dihydroxyphenyl)-7-{[2-O-(beta-D-glucopyranuronosyl)-beta-D-glucopyranuronosyl]oxy}-4-oxo-4H-chromen-5-olate; Luteolin 7-O-[beta-D-glucuronosyl-(1->2)-beta-D-glucuronide]; luteolin 7-O-[(beta-D-glucuronosyl)-(1->2)-(beta-D-glucuronide)]; luteolin 7-O-[beta-D-glucosyluronate-(1->2)-beta-D-glucuronide]; luteolin 7-O-[beta-D-glucuronosyl-(1->2)-beta-D-glucuronide]

KEGG C12632; MetaCyc LUTEOLIN-7-O-BETA-D-DIGLUCURONIDE; ChEBI 77989

Formed in:
- UDPglucuronate + Luteolin 7-O-glucuronide <=> UDP + H+ + Luteolin 7-O-beta-D-diglucuronide (rxn04642, EC 2.4.1.190)
Consumed in:
- UDPglucuronate + Luteolin 7-O-beta-D-diglucuronide => UDP + H+ + Luteolin 7-O-[beta-D-glucuronosyl-(1->2)-beta-D-glucuronide]-4'-O-beta-D- glucuronide (rxn04643, EC 2.4.1.191)
- Glucuronate + Luteolin 7-O-beta-D-diglucuronide => H2O + Luteolin 7-O-[beta-D-glucuronosyl-(1->2)-beta-D-glucuronide]-4'-O-beta-D- glucuronide (rxn11513, EC 3.2.1.31)
- beta-D-Glucuronic acid + Luteolin 7-O-beta-D-diglucuronide => H2O + Luteolin 7-O-[beta-D-glucuronosyl-(1->2)-beta-D-glucuronide]-4'-O-beta-D- glucuronide (rxn15725, EC 3.2.1.31)
- H2O2 + 2 Luteolin 7-O-beta-D-diglucuronide => 2 H2O + 4 H+ + 2 a-radical-of-luteolin-7-iOi-diglucuronid (rxn45879)
- H2O + Luteolin 7-O-beta-D-diglucuronide <=> Luteolin 7-O-glucuronide + beta-D-Glucuronic acid (rxn46905)